# hsa-miR-3688-3p

Organism: Homo sapiens
Source: miRTarBase
Content: experimentally tested microRNA to target interactions; genes are those of the organism named

Weak evidence from HITS-CLIP, PMID 19536157 (8):
CLPTM1L, CX3CL1, SPRTN, PLEKHG4, ST6GALNAC5, ZBTB25, ZNF28, UCHL3

Weak evidence from HITS-CLIP, PMID 23313552 (3):
- REL (REL proto-oncogene, NF-kB subunit)
- SLC16A6 (solute carrier family 16 member 6)
- EOGT (EGF domain specific O-linked N-acetylglucosamine transferase)

Weak evidence from HITS-CLIP, PMID 23706177 (1):
- POPDC1 (popeye domain cAMP effector 1)

Weak evidence from HITS-CLIP, PMID 23824327 (10):
- SMOC2 (SPARC related modular calcium binding 2)
- TNRC6B (trinucleotide repeat containing adaptor 6B)
- NACC1 (nucleus accumbens associated 1)
- CLDN1 (claudin 1)
- PCDH7 (protocadherin 7)
- SKIL (SKI like proto-oncogene)
- RUNX1T1 (RUNX1 partner transcriptional co-repressor 1)
- ACTR2 (actin related protein 2)
- ZNF705A (zinc finger protein 705A)
- SAMD5 (sterile alpha motif domain containing 5)

Weak evidence from HITS-CLIP, PMID 24906430 (1):
DIPK1C

Weak evidence from HITS-CLIP, PMID 27418678 (1):
TTC28

Weak evidence from HITS-CLIP, PMID 28735896 (1):
- STON2 (stonin 2)

Weak evidence from PAR-CLIP, PMID 20371350 (17):
ERCC8, SLC6A8, CLEC2D, KPNA6, PRDM6, TNFRSF21, LRP12, PANK3, USP9Y, ATG2A, H3-3A, C9orf78, YWHAQ, ATXN1, TM2D2, ZBED3, MRTFB

Weak evidence from PAR-CLIP, PMID 21572407 (12):
- ANXA5 (annexin A5)
- APP (amyloid beta precursor protein)
- BOLA3 (bolA family member 3)
- CCDC6 (coiled-coil domain containing 6)
- CREBL2 (cAMP responsive element binding protein like 2)
- CYB5B (cytochrome b5 type B)
- FBXO28 (F-box protein 28)
- GTF2B (general transcription factor IIB)
- PGAM4 (phosphoglycerate mutase family member 4)
- RNF138 (ring finger protein 138)
- SPCS3 (signal peptidase complex subunit 3)
- TNFAIP3 (TNF alpha induced protein 3)

Weak evidence from PAR-CLIP, PMID 22012620 (6):
- DCAKD (dephospho-CoA kinase domain containing)
- FRK (fyn related Src family tyrosine kinase)
- MCMDC2 (minichromosome maintenance domain containing 2)
- JRKL (JRK like)
- CD2AP (CD2 associated protein)
- ARL10 (ARF like GTPase 10)

Weak evidence from PAR-CLIP, PMID 22100165 (2):
- ZNF623 (zinc finger protein 623)
- MAP1B (microtubule associated protein 1B)

Weak evidence from PAR-CLIP, PMID 23446348 (10):
MBTD1, SRP9, CBX6, HOXA10, HMGN2, SLC7A1, TULP4, TUBA1B, PMAIP1, G3BP2

Weak evidence from PAR-CLIP, PMID 23592263 (29):
- PDIA5 (protein disulfide isomerase family A member 5)
- JOSD1 (Josephin domain containing 1)
- SLC38A1 (solute carrier family 38 member 1)
- LMBR1L (limb development membrane protein 1 like)
- PSPC1 (paraspeckle component 1)
- CEP20 (centrosomal protein 20)
- TIMCC (TIM double twin CX3C motif chaperone)
- FHIP2A (FHF complex subunit HOOK interacting protein 2A)
- PSMA7 (proteasome 20S subunit alpha 7)
- CDC25B (cell division cycle 25B)
- ZNF460 (zinc finger protein 460)
- CTNND1 (catenin delta 1)
- NDUFB5 (NADH:ubiquinone oxidoreductase subunit B5)
- ARL5B (ARF like GTPase 5B)
- USP46 (ubiquitin specific peptidase 46)
- MSMO1 (methylsterol monooxygenase 1)
- TAGLN2 (transgelin 2)
- ZNF12 (zinc finger protein 12)
- CARM1 (coactivator associated arginine methyltransferase 1)
- PRDX5 (peroxiredoxin 5)
- MSI2 (musashi RNA binding protein 2)
- SERP1 (stress associated endoplasmic reticulum protein 1)
- SYNCRIP (synaptotagmin binding cytoplasmic RNA interacting protein)
- MAP2K4 (mitogen-activated protein kinase kinase 4)
- NDUFS1 (NADH:ubiquinone oxidoreductase core subunit S1)
- RCC2 (regulator of chromosome condensation 2)
- NUAK2 (NUAK family kinase 2)
- AK2 (adenylate kinase 2)
- STC2 (stanniocalcin 2)

Weak evidence from PAR-CLIP, PMID 23708386 (1):
- ROCK1 (Rho associated coiled-coil containing protein kinase 1)

Weak evidence from PAR-CLIP, PMID 24398324 (6):
EEF2 HSPA4L PLEKHF2 RMND5A SLC29A2 SUMO1

Weak evidence from PAR-CLIP, PMID 26701625 (5):
EGR3, FOXK1, HMGA2, MINAR2, SBK1

Weak evidence from PAR-CLIP, PMID 27292025 (2):
- NUCLEOLIN (nucleolin multifunctional protein)
- SRP19 (signal recognition particle 19)
